Regulon: PsrA regulon
Species: Idiomarina baltica OS145
Database: RegPrecise 3
Biological process: Fatty acid degradation
Effector: Oleate
Regulator family: TetR
Regulator locus tag: OS145_12684
Regulog: PsrA - Alteromonadales
Regulator type: Transcription factor
Regulation mode: repressor
Size: 8 genes in 6 operons
Method: comparative genomics reconstruction; positions are relative to the first gene's start codon

Regulated operons:
- OS145_03332. Site: AATTAAACGCCTGTTTGAAA at -62 (score 5.7). Genes: OS145_03332: Acyl-CoA dehydrogenase (EC 1.3.99.3).
- fadB-fadA. Site: ATTCAAACGCATGTTTAAAT at -132 (score 5.8). Genes: fadB (OS145_03250): Enoyl-CoA hydratase (EC 4.2.1.17) / Delta(3)-cis-delta(2)-trans-enoyl-CoA isomerase (EC 5.3.3.8) / 3-hydroxyacyl-CoA dehydrogenase (EC 1.1.1.35) / 3-hydroxybutyryl-CoA epimerase (EC 5.1.2.3); fadA (OS145_03255): 3-ketoacyl-CoA thiolase (EC 2.3.1.16) @ Acetyl-CoA acetyltransferase (EC 2.3.1.9).
- ldh. Site: TGCTAAACACCCGTTTGAAT at -109 (score 5.1). Genes: ldh (OS145_06047): Leucine dehydrogenase (EC 1.4.1.9).
- fadH1. Site: AATTAAACGCCCGTTTAAAA at -35 (score 5.7). Genes: fadH1 (OS145_10515): 2,4-dienoyl-CoA reductase [NADPH] (EC 1.3.1.34).
- fadE2. Site: ATTCAAACAGGTGTTCAAAT at -95 (score 5.3). Genes: fadE2 (OS145_01812): Acyl-CoA dehydrogenase, short-chain specific (EC 1.3.99.2).
- psrA-fadE1. Site: AATTAAACGCATGTTTAAAA at -35 (score 5.7). Genes: psrA (OS145_12684): Predicted transcriptional regulator for fatty acid degradation PsrA, TetR family; fadE1 (OS145_12689): Acyl-CoA dehydrogenase, short-chain specific (EC 1.3.99.2).
